Relations between molecules in a Homo sapiens pathway from INOH.
The pairs below are inferred automatically from reactions and complexes. Any citations are for those, not for the pair itself. Where INOH names a whole class, such as kinases, every member is listed, tested or not.

- TRAF6 changes the state of IKBKG [PMID 1381359, 8614802, 8638164, 9008162, 9689078, 9744859 and 56 more].
- Each of UBE2N, UBE2V1 changes the state of IKBKG [PMID 1381359, 8638164, 9744859, 10094049, 10606001, 10807933 and 31 more]; TRAF6 [PMID 10882101, 11057907, 11460167, 12217523, 12242293, 12620219 and 13 more].
- Found in complexes with one another: BCL10, CARD11, MALT1, TRAF6 [PMID 15125833, 15746428, 17098202, 17478723].
- Found in complexes with one another: UBE2N, UBE2V1 [PMID 11057907, 12620219, 12893815, 14681455, 16129784, 16307917 and 1 more].

Genes (7): BCL10, CARD11, IKBKG, MALT1, TRAF6, UBE2N, UBE2V1

Pathway: IKK activation signaling (through PKC theta and CARMA1:BCL10:MALT1) ( CD4 T cell receptor signaling (NF-kB cascade) )